Pathway figure: Representative gene networks that were significantly regulated (P < 0.05 with the Fisher's exact test) in response to cocaine in WT compared to SERT Met172 mice
Paper: Blockade of the 5‐HT transporter contributes to the behavioural, neuronal and molecular effects of cocaine. Linda D Simmler, et al. Br J Pharmacol. 2017 Aug;174(16):2716-2738. PMC5522997, F9
Text mining of the figure suggests these Homo sapiens genes: PARM1, KCNAB1, KCNA5, RIC8B, KCNA1, GNG13, NEFM, DPYSL2, ADCY5, GNB5, NEFL, RGS11, PFDN5, NEK1, LRRK2, RGS9, TTLL7, DFFB, FAM107A, CDC42EP3, RPL39, RPL37, SCN8A, RYR2, SLC6A11, SCN1A, LRP8, SET, CNTNAP1, TNR, PTPRB, ABCA1, VWF, PTPRT, LRP1B, PTPRG, IRS4, PTPRD, RASD1, B3GNT2, SMG1, TMEM158, SCUBE1
Text mining of the figure suggests these Mus musculus genes: Parm1, Kcnab1, Kcna5, Ric8b, Kcna1, Tnfrsf23, Tnfrsf22, Gng13, Nefm, Dpysl2, Adcy5, Gnb5, Nefl, Rgs11, Pfdn5, Nek1, Lrrk2, Rgs9, Ttll7, Dffb, Fam107a, Cdc42ep3, Rpl39, Rpl37, Scn8a, Ryr2, Slc6a11, Scn1a, Lrp8, Set, Cntnap1, Tnr, Ptprb, Abca1, Vwf, Ptprt, Lrp1b, Ptprg, Irs4, Ptprd, Rasd1, B3gnt2, Smg1, Tmem158, Scube1

Caption: Representative gene networks that were significantly regulated (P < 0.05 with the Fisher's exact test) in response to cocaine in WT compared to SERT Met172 mice. Gene expression was assessed using RNA‐Seq and figures were generated by Ingenuity Pathway Analysis Path Designer (Qiagen). (A) Network centred around the network hub genes Akt (Akt1) in the PrL after acute cocaine treatment (20 mg·kg−1). (B) Network centred around the network hub genes ERK1/2 (Mapk1 and Mapk3) in the NAc after chronic cocaine treatment (5 days, 15 mg·kg−1 daily). Seed molecules from the list of differentially regulated genes in WT compared to SERT Met172 mice are shown in the form of protein networks in red (upregulated in WT) or green (down‐regulated in WT), along with other molecules (grey and white) that connect smaller networks to make larger networks. Darker green or red indicates higher statistical significance for differential gene expression. Interaction or regulation between proteins or complexes is shown with arrows (activation) or blunt‐ended lines (inhibition). See Supporting Information for subcellular network versions of panels A and B.
